Loss of Function of KMT2D in MLL4 Complex Formation in Kabuki Syndrome (part 1 of 2)

Organism: Homo sapiens
Source: Reactome R-HSA-9944997

The entire C-terminal region of histone-lysine-N-methyltransferase KMT2D (residues 4507-5537), which includes the ZF, PHD7, FYRN, FYRC, WIN and SET domains, is involved in binding to the WRAD complex (Dhar et al. 2012). Missense mutations in the C-terminal region of KMT2D, identified in Kabuki syndrome patients, affect its binding to the WRAD complex (Cocciadiferro et al. 2018, Lavery et al. 2020), consisting of WDR5, RBBP5, ASH2L and DPY30. While the impact of KMT2D truncating mutations on the WRAD complex binding has not been tested, they were shown to frequently result in KMT2D mRNA degradation through nonsense-mediated mRNA decay and contribute to haploinsufficiency (Micale et al. 2014).
PMID: 31924266, 24633898, 23249737, 30107592

Part of: Loss of Function of KMT2D in Kabuki Syndrome

Steps, 1 in all:

Step 1. KMT2D LOF Variants Do Not Bind WRAD Complex Components
Failed reaction: it does not take place, and no products form. Normal inputs: KMT2D LOF variants (WRAD binding) + WRAD complex
Location: nucleoplasm
SUMMARY FOR MISSENSE VARIANTS
Missense mutations in the ZF, PHD7, FYRN, FYRC, WIN and SET domains at the C-terminal of KMT2D impair its ability to bind to the WRAD complex.
Functionally tested KMT2D mutants that are unable to bind to the WRAD complex include:
Table of KMT2D missense variants in Kabuki syndrome functionally tested for loss of WRAD bindingMissense variant nameLiterature reference with functional evidenceACMG/AMP pathogenicity criterion (Richards et al. 2015)KMT2D H5059PCocciadiferro et al. 2018PS3KMT2D T5098PCocciadiferro et al. 2018PS3KMT2D G5189RCocciadiferro et al. 2018PS3KMT2D W5217RCocciadiferro et al. 2018PS3KMT2D R5340QCocciadiferro et al. 2018PS3KMT2D E5425KCocciadiferro et al. 2018PS3KMT2D R5471MCocciadiferro et al. 2018PS3KMT2D Y5510DCocciadiferro et al. 2018PS3
The following variants that have not been experimentally characterized are included as candidate members of this set of KMT2D mutants based on sequence similarity:
Table of KMT2D missense variants in Kabuki syndrome that are candidates for loss of WRAD bindingMissense variant nameFunctionally characterized missense variant affecting identical amino acid residueACMG/AMP pathogenicity criterion (Richards et al. 2015)KMT2D H5059RKMT2D H5059PPM5KMT2D H5059YKMT2D H5059PPM5KMT2D R5340LKMT2D R5340QPM5KMT2D R5471KKMT2D R5471MPM5KMT2D R5471WKMT2D R5471MPM5KMT2D R5471SKMT2D R5471MPM5KMT2D Y5510CKMT2D Y5510DPM5
SUMMARY FOR TRUNCATING VARIANTS
The entire C-terminal region of KMT2D (residues 4507-5537), which includes the ZF, PHD7, FYRN, FYRC, WIN and SET domains, is involved in binding to the WRAD complex (Dhar et al. 2012). While the impact of truncating mutations on WRAD complex binding has not been tested, the following truncating mutations in KMT2D, located throughout the length of the protein, have been shown to result in mRNA degradation through nonsense-mediated mRNA decay and contribute to haploinsufficiency (Micale et al. 2014).
Table of KMT2D truncating variants in Kabuki syndrome functionally tested for nonsense-mediated decayTruncating variant nameLiterature reference with functional evidenceACMG/AMP pathogenicity criterion (Richards et al. 2015)KMT2D M999Yfs*69Micale et al. 2014PS3, PM4KMT2D K1885Qfs*18Micale et al. 2014PS3, PM4KMT2D R2635*Micale et al. 2014PS3, PM4KMT2D R3321*Micale et al. 2014PS3, PM4KMT2D R3707*Micale et al. 2014PS3, PM4KMT2D Q5008*Micale et al. 2014PS3, PM4KMT2D R5027*Micale et al. 2014PS3, PM4
Many truncating mutations identified in Kabuki syndrome cases are predicted to result in absent or disrupted protein products. Truncating mutations located closer to the 3’ end of the protein may escape nonsense-mediated mRNA decay; however, the impact of the resulting protein products has not been functionally tested.
The following functionally uncharacterized nonsense variants of KMT2D and a truncating KMT2D indel, derived from ClinVar (Landrum et al. 2018), are truncated upstream of amino acid position 5027, and have been annotated as candidates:
Table of KMT2D nonsense and truncating indel variants in Kabuki syndrome that are candidates for nonsense-mediated decayNonsense/indel variant nameACMG/AMP pathogenicity criterion (Richards et al. 2015)KMT2D Q56*PVS1, PM4KMT2D C69*PVS1, PM4KMT2D E86*PVS1, PM4KMT2D W91*PVS1, PM4KMT2D Q117*PVS1, PM4KMT2D W141*PVS1, PM4KMT2D S146*PVS1, PM4KMT2D E156*PVS1, PM4KMT2D K287*PVS1, PM4KMT2D L289*PVS1, PM4KMT2D W315*PVS1, PM4KMT2D L434*PVS1, PM4KMT2D E455*PVS1, PM4KMT2D P498*PVS1, PM4KMT2D S510*PVS1, PM4KMT2D E605*PVS1, PM4KMT2D E730*PVS1, PM4KMT2D E830*PVS1, PM4KMT2D E839*PVS1, PM4KMT2D S849*PVS1, PM4KMT2D S940*PVS1, PM4KMT2D Q1041*PVS1, PM4KMT2D E1072*PVS1, PM4KMT2D E1074*PVS1, PM4KMT2D E1171*PVS1, PM4KMT2D S1180*PVS1, PM4KMT2D Q1185*PVS1, PM4KMT2D R1252*PVS1, PM4KMT2D S1263*PVS1, PM4KMT2D R1324*PVS1, PM4KMT2D Q1402*PVS1, PM4KMT2D C1403*PVS1, PM4KMT2D Y1559*PVS1, PM4KMT2D E1588*PVS1, PM4KMT2D R1615*PVS1, PM4KMT2D S1632*PVS1, PM4KMT2D E1663*PVS1, PM4KMT2D R1702*PVS1, PM4KMT2D Q1703*PVS1, PM4KMT2D Q1717*PVS1, PM4KMT2D Q1755*PVS1, PM4KMT2D R1757*PVS1, PM4KMT2D K1760*PVS1, PM4KMT2D G1823*PVS1, PM4KMT2D Q1893*PVS1, PM4KMT2D R1903*PVS1, PM4KMT2D Q1922*PVS1, PM4KMT2D Y1944*PVS1, PM4KMT2D E1957*PVS1, PM4KMT2D G1995*PVS1, PM4KMT2D Q2004*PVS1, PM4KMT2D N2025*PVS1, PM4KMT2D W2038*PVS1, PM4KMT2D C2042*PVS1, PM4KMT2D Y2060*PVS1, PM4KMT2D Y2060*PVS1, PM4KMT2D K2096*PVS1, PM4KMT2D R2099*PVS1, PM4KMT2D Q2166*PVS1, PM4KMT2D Q2208*PVS1, PM4KMT2D S2251*PVS1, PM4KMT2D L2321*PVS1, PM4KMT2D Q2341*PVS1, PM4KMT2D R2410*PVS1, PM4KMT2D R2471*PVS1, PM4KMT2D Q2473*PVS1, PM4KMT2D E2476*PVS1, PM4KMT2D S2590*PVS1, PM4KMT2D R2645*PVS1, PM4KMT2D Q2682*PVS1, PM4KMT2D R2685*PVS1, PM4KMT2D R2687*PVS1, PM4KMT2D Q2693*PVS1, PM4KMT2D R2734*PVS1, PM4KMT2D K2755*PVS1, PM4KMT2D R2771*PVS1, PM4KMT2D Q2796*PVS1, PM4KMT2D R2801*PVS1, PM4KMT2D W2818*PVS1, PM4KMT2D R2830*PVS1, PM4KMT2D S2839*PVS1, PM4KMT2D Q2876*PVS1, PM4KMT2D R2915*PVS1, PM4KMT2D S2927*PVS1, PM4KMT2D K2985*PVS1, PM4KMT2D E3008*PVS1, PM4KMT2D E3046*PVS1, PM4KMT2D E3244*PVS1, PM4KMT2D Q3274*PVS1, PM4KMT2D Q3277*PVS1, PM4KMT2D Q3279*PVS1, PM4KMT2D Q3312*PVS1, PM4KMT2D Q3322*PVS1, PM4KMT2D Q3340*PVS1, PM4KMT2D Q3341*PVS1, PM4KMT2D Q3364*PVS1, PM4KMT2D Q3400*PVS1, PM4KMT2D Q3453*PVS1, PM4KMT2D Q3460*PVS1, PM4KMT2D Q3499*PVS1, PM4KMT2D W3513*PVS1, PM4KMT2D Q3518*PVS1, PM4KMT2D Q3524*PVS1, PM4KMT2D Q3604*PVS1, PM4KMT2D Q3605*PVS1, PM4KMT2D Q3609*PVS1, PM4KMT2D S3614*PVS1, PM4KMT2D Q3667*PVS1, PM4KMT2D Q3683*PVS1, PM4KMT2D S3713*PVS1, PM4KMT2D Q3717*PVS1, PM4KMT2D Q3735*PVS1, PM4KMT2D Q3755*PVS1, PM4KMT2D Q3756*PVS1, PM4KMT2D Q3759*PVS1, PM4KMT2D Q3764*PVS1, PM4KMT2D Q3774*PVS1, PM4KMT2D Q3799*PVS1, PM4KMT2D Q3821*PVS1, PM4KMT2D Q3839*PVS1, PM4KMT2D Q3842*PVS1, PM4KMT2D Q3860*PVS1, PM4KMT2D Q3878*PVS1, PM4KMT2D Q3892*PVS1, PM4KMT2D Q3898*PVS1, PM4KMT2D Q3901*PVS1, PM4KMT2D Q3904*PVS1, PM4KMT2D Q3910*PVS1, PM4KMT2D Q3911*PVS1, PM4KMT2D Q3915*PVS1, PM4KMT2D Q3916*PVS1, PM4KMT2D Q3919*PVS1, PM4KMT2D Q3924*PVS1, PM4KMT2D Q3934*PVS1, PM4KMT2D Q3936*PVS1, PM4KMT2D Q3938*PVS1, PM4KMT2D Q3943*PVS1, PM4KMT2D Q3949*PVS1, PM4KMT2D Q3950*PVS1, PM4KMT2D Q3951*PVS1, PM4KMT2D Q3956*PVS1, PM4KMT2D Q3961*PVS1, PM4KMT2D Q3964*PVS1, PM4KMT2D Q3968*PVS1, PM4KMT2D R3982*PVS1, PM4KMT2D Q3988*PVS1, PM4KMT2D Q3990*PVS1, PM4KMT2D Q3991*PVS1, PM4KMT2D Q3993*PVS1, PM4KMT2D Q4007*PVS1, PM4KMT2D S4010*PVS1, PM4KMT2D Q4090*PVS1, PM4KMT2D Q4101*PVS1, PM4KMT2D Q4102*PVS1, PM4KMT2D Q4157*PVS1, PM4KMT2D R4198*PVS1, PM4KMT2D Q4200*PVS1, PM4KMT2D Q4221*PVS1, PM4KMT2D Q4223*PVS1, PM4KMT2D Q4230*PVS1, PM4KMT2D Q4233*PVS1, PM4KMT2D Q4239*PVS1, PM4KMT2D Q4249*PVS1, PM4KMT2D Q4270*PVS1, PM4KMT2D R4282*PVS1, PM4KMT2D Q4315*PVS1, PM4KMT2D E4316*PVS1, PM4KMT2D R4319*PVS1, PM4KMT2D S4321*PVS1, PM4KMT2D Q4322*PVS1, PM4KMT2D Q4329*PVS1, PM4KMT2D Q4401*PVS1, PM4KMT2D Q4405*PVS1, PM4KMT2D E4409*PVS1, PM4KMT2D S4414*PVS1, PM4KMT2D I4440*PVS1, PM4KMT2D S4456*PVS1, PM4KMT2D E4481*PVS1, PM4KMT2D R4484*PVS1, PM4KMT2D Q4503*PVS1, PM4KMT2D K4527*PVS1, PM4KMT2D R4536*PVS1, PM4KMT2D Q4554*PVS1, PM4KMT2D Y4606*PVS1, PM4KMT2D S4669*PVS1, PM4KMT2D Q4687*PVS1, PM4KMT2D W4730*PVS1, PM4KMT2D K4768*PVS1, PM4KMT2D W4856*PVS1, PM4KMT2D Q4859*PVS1, PM4KMT2D N4861*PVS1, PM4KMT2D E4887*PVS1, PM4KMT2D Y4896*PVS1, PM4KMT2D R4904*PVS1, PM4KMT2D Q4905*PVS1, PM4KMT2D E4935*PVS1, PM4KMT2D E4943*PVS1, PM4KMT2D S4948*PVS1, PM4KMT2D S4958*PVS1, PM4KMT2D R4960*PVS1, PM4KMT2D W4982*PVS1, PM4KMT2D W4987*PVS1, PM4KMT2D Q4997*PVS1, PM4KMT2D R5021*PVS1, PM4KMT2D Q4103_Q4104delinsH*PVS1, PM4
The following functionally uncharacterized frameshift mutants of KMT2D, derived from ClinVar (Landrum et al. 2018) and truncated before amino acid position 5027, have been annotated as candidates:
Table of KMT2D frameshift variants in Kabuki syndrome that are candidates for nonsense-mediated decay.Frameshift variant nameACMG/AMP pathogenicity criterion (Richards et al. 2015)KMT2D A28Cfs*3PVS1, PM4KMT2D D57Tfs*73PVS1, PM4KMT2D C69Lfs*61PVS1, PM4KMT2D P99Lfs*31PVS1, PM4KMT2D S102Afs*28PVS1, PM4KMT2D S102Afs*28PVS1, PM4KMT2D S102Efs*6PVS1, PM4KMT2D C158Wfs*60PVS1, PM4KMT2D C175Wfs*41PVS1, PM4KMT2D A180Dfs*40PVS1, PM4KMT2D I182Hfs*38PVS1, PM4KMT2D I182Lfs*25PVS1, PM4KMT2D C197Afs*11PVS1, PM4KMT2D T199Vfs*6PVS1, PM4KMT2D G202Afs*7PVS1, PM4KMT2D P235Qfs*26PVS1, PM4KMT2D P235Afs*6PVS1, PM4KMT2D E237Sfs*24PVS1, PM4KMT2D L238Cfs*23PVS1, PM4KMT2D Y251Lfs*22PVS1, PM4KMT2D A254Pfs*7PVS1, PM4KMT2D L256Rfs*5PVS1, PM4KMT2D C279Wfs*7PVS1, PM4KMT2D L345Vfs*56PVS1, PM4KMT2D C346Sfs*17PVS1, PM4KMT2D S370Tfs*43PVS1, PM4KMT2D T382Lfs*20PVS1, PM4KMT2D D383Tfs*19PVS1, PM4KMT2D G398Vfs*4PVS1, PM4KMT2D P411Tfs*7PVS1, PM4KMT2D K417Nfs*3PVS1, PM4KMT2D A422Qfs*13PVS1, PM4KMT2D L434Pfs*12PVS1, PM4KMT2D L434Qfs*496PVS1, PM4KMT2D P444Rfs*485PVS1, PM4KMT2D E446Sfs*484PVS1, PM4KMT2D L449Vfs*5PVS1, PM4KMT2D E455Nfs*475PVS1, PM4KMT2D R466Tfs*7PVS1, PM4KMT2D E490Nfs*439PVS1, PM4KMT2D E524Kfs*406PVS1, PM4KMT2D P544Hfs*383PVS1, PM4KMT2D L545Rfs*385PVS1, PM4KMT2D P548Hfs*382PVS1, PM4KMT2D P583Lfs*347PVS1, PM4KMT2D S588Tfs*16PVS1, PM4KMT2D S609Pfs*321PVS1, PM4KMT2D P647Hfs*283PVS1, PM4KMT2D L656Rfs*274PVS1, PM4KMT2D P670Sfs*7PVS1, PM4KMT2D T698Hfs*6PVS1, PM4KMT2D D704Sfs*26PVS1, PM4KMT2D E722Sfs*208PVS1, PM4KMT2D L725Vfs*5PVS1, PM4KMT2D R755Pfs*3PVS1, PM4KMT2D P763Rfs*167PVS1, PM4KMT2D Q773Pfs*3PVS1, PM4KMT2D Q809Pfs*3PVS1, PM4KMT2D Q836Pfs*3PVS1, PM4KMT2D R845Gfs*85PVS1, PM4KMT2D L860Vfs*5PVS1, PM4KMT2D L860Rfs*70PVS1, PM4KMT2D P886Lfs*44PVS1, PM4KMT2D G921Afs*40PVS1, PM4KMT2D E958Rfs*11PVS1, PM4KMT2D P986Tfs*4PVS1, PM4KMT2D S1007Pfs*60PVS1, PM4KMT2D S1037Pfs*30PVS1, PM4KMT2D V1064Sfs*55PVS1, PM4KMT2D V1078Sfs*5PVS1, PM4KMT2D M1098Wfs*21PVS1, PM4KMT2D S1107Afs*12PVS1, PM4KMT2D A1109Gfs*2PVS1, PM4KMT2D D1121Tfs*43PVS1, PM4KMT2D P1181Hfs*31PVS1, PM4KMT2D P1196Tfs*11PVS1, PM4KMT2D P1197Tfs*10PVS1, PM4KMT2D T1198Lfs*14PVS1, PM4KMT2D S1217Kfs*33PVS1, PM4KMT2D P1232Rfs*98PVS1, PM4KMT2D G1235Vfs*95PVS1, PM4KMT2D L1264Afs*4PVS1, PM4KMT2D E1287Gfs*38PVS1, PM4KMT2D K1301Nfs*29PVS1, PM4KMT2D Q1302Tfs*23PVS1, PM4KMT2D R1322Lfs*8PVS1, PM4KMT2D L1366Sfs*9PVS1, PM4KMT2D M1379Vfs*52PVS1, PM4KMT2D V1381Gfs*50PVS1, PM4KMT2D A1390Qfs*27PVS1, PM4KMT2D A1390Gfs*42PVS1, PM4KMT2D C1408Vfs*9PVS1, PM4KMT2D P1460Hfs*46PVS1, PM4KMT2D L1461Tfs*30PVS1, PM4KMT2D K1466Qfs*25PVS1, PM4KMT2D G1467Afs*39PVS1, PM4KMT2D P1485Lfs*21PVS1, PM4KMT2D C1489Vfs*17PVS1, PM4KMT2D I1509Vfs*6PVS1, PM4KMT2D V1564Wfs*12PVS1, PM4KMT2D E1571Sfs*5PVS1, PM4KMT2D P1580Qfs*13PVS1, PM4KMT2D W1591Afs*11PVS1, PM4KMT2D M1605Hfs*26PVS1, PM4KMT2D P1607Tfs*24PVS1, PM4KMT2D A1624Qfs*98PVS1, PM4KMT2D E1661Sfs*61PVS1, PM4KMT2D E1661Gfs*5PVS1, PM4KMT2D K1665Nfs*57PVS1, PM4KMT2D R1687Tfs*4PVS1, PM4KMT2D R1709Hfs*25PVS1, PM4KMT2D K1712Rfs*22PVS1, PM4KMT2D S1722Rfs*9PVS1, PM4KMT2D P1736Lfs*13PVS1, PM4KMT2D K1760Afs*26PVS1, PM4KMT2D G1811Rfs*15PVS1, PM4KMT2D D1842Efs*10PVS1, PM4KMT2D P1844Rfs*3PVS1, PM4KMT2D P1844Rfs*3PVS1, PM4KMT2D V1851Rfs*9PVS1, PM4KMT2D P1866Qfs*10PVS1, PM4KMT2D D1876Gfs*38PVS1, PM4KMT2D P1951Rfs*96PVS1, PM4KMT2D P2029Lfs*18PVS1, PM4KMT2D R2050Ifs*5PVS1, PM4KMT2D A2058Sfs*10PVS1, PM4KMT2D A2058Pfs*36PVS1, PM4KMT2D Y2060Tfs*34PVS1, PM4KMT2D E2081Dfs*22PVS1, PM4KMT2D E2081Gfs*16PVS1, PM4KMT2D K2089Rfs*5PVS1, PM4KMT2D A2101Tfs*55PVS1, PM4KMT2D L2104Pfs*40PVS1, PM4KMT2D Q2109Afs*46PVS1, PM4KMT2D G2114Afs*30PVS1, PM4KMT2D A2119Lfs*25PVS1, PM4KMT2D A2119Rfs*36PVS1, PM4KMT2D F2142Gfs*7PVS1, PM4KMT2D Q2170Kfs*94PVS1, PM4KMT2D T2191Hfs*11PVS1, PM4KMT2D Y2199Ifs*65PVS1, PM4KMT2D Y2199Ifs*65PVS1, PM4KMT2D Y2199Lfs*3PVS1, PM4KMT2D Y2199Ffs*65PVS1, PM4KMT2D A2205Nfs*38PVS1, PM4KMT2D A2205Gfs*38PVS1, PM4KMT2D M2211Nfs*32PVS1, PM4KMT2D G2224Ifs*17PVS1, PM4KMT2D E2225Gfs*18PVS1, PM4KMT2D Q2237Tfs*28PVS1, PM4KMT2D G2262Wfs*37PVS1, PM4KMT2D S2269Pfs*15PVS1, PM4KMT2D R2282Gfs*4PVS1, PM4KMT2D A2294Gfs*5PVS1, PM4KMT2D L2319Pfs*7PVS1, PM4KMT2D T2323Dfs*3PVS1, PM4KMT2D L2331Pfs*46PVS1, PM4KMT2D L2331Rfs*8PVS1, PM4KMT2D L2331Pfs*46PVS1, PM4KMT2D A2335Gfs*42PVS1, PM4KMT2D E2339Gfs*36PVS1, PM4KMT2D P2400Lfs*26PVS1, PM4KMT2D C2395Tfs*29PVS1, PM4KMT2D S2409Lfs*25PVS1, PM4KMT2D R2428Gfs*57PVS1, PM4KMT2D S2431Lfs*53PVS1, PM4KMT2D R2460Vfs*25PVS1, PM4KMT2D P2470Sfs*7PVS1, PM4KMT2D E2476Kfs*9PVS1, PM4KMT2D F2494Vfs*12PVS1, PM4KMT2D A2496Sfs*10PVS1, PM4KMT2D P2502Qfs*41PVS1, PM4KMT2D T2524Rfs*19PVS1, PM4KMT2D G2525Dfs*131PVS1, PM4KMT2D Q2540Sfs*115PVS1, PM4KMT2D K2548Nfs*35PVS1, PM4KMT2D V2551Sfs*32PVS1, PM4KMT2D P2575Lfs*8PVS1, PM4KMT2D D2647Tfs*44PVS1, PM4KMT2D P2662Qfs*29PVS1, PM4KMT2D M2669Pfs*7PVS1, PM4KMT2D G2668Vfs*4PVS1, PM4KMT2D E2676Afs*47PVS1, PM4KMT2D P2724Qfs*5PVS1, PM4KMT2D P2738Dfs*32PVS1, PM4KMT2D S2765Pfs*22PVS1, PM4KMT2D R2771Dfs*16PVS1, PM4KMT2D M2784Gfs*60PVS1, PM4KMT2D Q2811Tfs*34PVS1, PM4KMT2D Q2815Pfs*30PVS1, PM4KMT2D Q2816Tfs*29PVS1, PM4KMT2D A2826Tfs*29PVS1, PM4KMT2D T2827Sfs*19PVS1, PM4KMT2D T2827Ifs*14PVS1, PM4KMT2D E2844Afs*4PVS1, PM4KMT2D A2855Gfs*55PVS1, PM4KMT2D Q2876Sfs*34PVS1, PM4KMT2D T2949Nfs*24PVS1, PM4KMT2D K2953Nfs*51PVS1, PM4KMT2D S2969Vfs*4PVS1, PM4KMT2D K2985Sfs*19PVS1, PM4KMT2D E3004Rfs*3PVS1, PM4KMT2D D3005Gfs*2PVS1, PM4KMT2D V3073Efs*46PVS1, PM4KMT2D S3075Ffs*3PVS1, PM4KMT2D V3089Gfs*9PVS1, PM4KMT2D A3103Lfs*16PVS1, PM4KMT2D R3110Sfs*4PVS1, PM4KMT2D K3140Rfs*2PVS1, PM4KMT2D E3181Rfs*16PVS1, PM4KMT2D S3199Afs*3PVS1, PM4KMT2D S3202Efs*13PVS1, PM4KMT2D K3235Dfs*15PVS1, PM4KMT2D S3239Yfs*3PVS1, PM4KMT2D P3246Tfs*5PVS1, PM4KMT2D K3258Rfs*72PVS1, PM4KMT2D Q3265Sfs*67PVS1, PM4KMT2D Q3276Afs*25PVS1, PM4KMT2D M3295Lfs*39PVS1, PM4KMT2D G3316Vfs*14PVS1, PM4KMT2D G3366Wfs*25PVS1, PM4KMT2D Q3370Rfs*22PVS1, PM4KMT2D I3420Nfs*3PVS1, PM4KMT2D L3432Ffs*36PVS1, PM4KMT2D G3465Dfs*37PVS1, PM4KMT2D P3466Tfs*2PVS1, PM4KMT2D Q3499Rfs*5PVS1, PM4KMT2D L3542Vfs*13PVS1, PM4KMT2D Q3546Hfs*112PVS1, PM4KMT2D A3552Sfs*4PVS1, PM4KMT2D A3552Cfs*4PVS1, PM4KMT2D L3564Afs*27PVS1, PM4KMT2D L3564Efs*28PVS1, PM4KMT2D K3565Sfs*93PVS1, PM4KMT2D Q3570Sfs*89PVS1, PM4KMT2D A3593Qfs*65PVS1, PM4KMT2D L3641Afs*34PVS1, PM4KMT2D L3657Qfs*89PVS1, PM4KMT2D F3699Lfs*14PVS1, PM4KMT2D Q3726Nfs*23PVS1, PM4KMT2D V3787Gfs*225PVS1, PM4KMT2D Q3796Rfs*34PVS1, PM4KMT2D A3808Lfs*22PVS1, PM4KMT2D V3809Cfs*21PVS1, PM4KMT2D G3819Afs*11PVS1, PM4KMT2D G3819Lfs*7PVS1, PM4KMT2D H3824Qfs*187PVS1, PM4KMT2D Q3826Cfs*3PVS1, PM4KMT2D Q3839Pfs*173PVS1, PM4KMT2D G3844Vfs*37PVS1, PM4KMT2D Q3867Afs*145PVS1, PM4KMT2D Q3865Pfs*144PVS1, PM4KMT2D L3880Dfs*131PVS1, PM4KMT2D M3894Wfs*85PVS1, PM4KMT2D Q3913Hfs*66PVS1, PM4KMT2D Q3923Hfs*56PVS1, PM4KMT2D Q3924Pfs*88PVS1, PM4KMT2D Q3943Hfs*36PVS1, PM4KMT2D A4014Sfs*23PVS1, PM4KMT2D G4023Sfs*18PVS1, PM4KMT2D E4056Sfs*10PVS1, PM4KMT2D E4061Dfs*5PVS1, PM4KMT2D P4098Qfs*22PVS1, PM4KMT2D G4112Vfs*8PVS1, PM4KMT2D S4124Hfs*14PVS1, PM4KMT2D H4132Pfs*10PVS1, PM4KMT2D H4132Pfs*36PVS1, PM4KMT2D V4139Cfs*29PVS1, PM4KMT2D V4139Ffs*28PVS1, PM4KMT2D M4148Sfs*15PVS1, PM4KMT2D Q4156Nfs*5PVS1, PM4KMT2D Q4183Afs*151PVS1, PM4KMT2D Q4202Rfs*15PVS1, PM4KMT2D Q4235Gfs*98PVS1, PM4KMT2D P4246Lfs*32PVS1, PM4KMT2D E4245Dfs*84PVS1, PM4KMT2D L4253Pfs*81PVS1, PM4KMT2D T4271Afs*6PVS1, PM4KMT2D R4288Lfs*94PVS1, PM4KMT2D P4293Qfs*86PVS1, PM4KMT2D G4299Dfs*85PVS1, PM4KMT2D L4302Pfs*32PVS1, PM4KMT2D R4319Tfs*14PVS1, PM4KMT2D Q4335Pfs*48PVS1, PM4KMT2D T4339Pfs*45PVS1, PM4KMT2D T4343Rfs*42PVS1, PM4KMT2D Q4364Rfs*20PVS1, PM4KMT2D S4393Kfs*17PVS1, PM4KMT2D S4393Pfs*16PVS1, PM4KMT2D N4403Wfs*6PVS1, PM4KMT2D Q4429Sfs*3PVS1, PM4KMT2D K4432Rfs*9PVS1, PM4KMT2D R4433Kfs*54PVS1, PM4KMT2D I4440Mfs*79PVS1, PM4KMT2D L4449Pfs*70PVS1, PM4KMT2D P4454Lfs*65PVS1, PM4KMT2D H4460Ifs*59PVS1, PM4KMT2D H4460Pfs*60PVS1, PM4KMT2D G4459Tfs*20PVS1, PM4KMT2D S4507Afs*12PVS1, PM4KMT2D R4515Kfs*60PVS1, PM4KMT2D L4539Rfs*14PVS1, PM4KMT2D L4551Cfs*2PVS1, PM4KMT2D A4594Pfs*23PVS1, PM4KMT2D A4599Hfs*4PVS1, PM4KMT2D K4613Ifs*6PVS1, PM4KMT2D T4629Pfs*11PVS1, PM4KMT2D T4629Hfs*18PVS1, PM4KMT2D P4630Hfs*10PVS1, PM4KMT2D S4633Ifs*14PVS1, PM4KMT2D R4666Gfs*23PVS1, PM4KMT2D L4674Rfs*120PVS1, PM4KMT2D H4685Qfs*4PVS1, PM4KMT2D V4691Gfs*6PVS1, PM4KMT2D I4705Ffs*4PVS1, PM4KMT2D E4717Gfs*64PVS1, PM4KMT2D P4739Rfs*42PVS1, PM4KMT2D P4750Qfs*47PVS1, PM4KMT2D Y4758Lfs*24PVS1, PM4KMT2D T4787Sfs*29PVS1, PM4KMT2D A4824Pfs*34PVS1, PM4KMT2D A4835Sfs*2PVS1, PM4KMT2D T4890Sfs*104PVS1, PM4KMT2D L4901Wfs*94PVS1, PM4KMT2D A4908Pfs*87PVS1, PM4KMT2D P4909Hfs*86PVS1, PM4KMT2D S4907Lfs*84PVS1, PM4KMT2D P4918Lfs*77PVS1, PM4KMT2D L4941Ffs*3PVS1, PM4KMT2D P4945Nfs*13PVS1, PM4KMT2D E4957Nfs*38PVS1, PM4KMT2D R4975Vfs*20PVS1, PM4KMT2D P4976Sfs*31PVS1, PM4KMT2D W4982Gfs*13PVS1, PM4KMT2D R4991Lfs*16PVS1, PM4KMT2D L4992Rfs*3PVS1, PM4KMT2D L4993Cfs*2PVS1, PM4KMT2D D5005Mfs*46PVS1, PM4KMT2D T5018Hfs*6PVS1, PM4KMT2D L5020Tfs*2PVS1, PM4
Where:
  KMT2D LOF variants (WRAD binding) = any of KMT2D H5059P, KMT2D T5098P, KMT2D G5189R, KMT2D W5217R, KMT2D R5340Q, KMT2D E5425K, KMT2D R5471M, KMT2D Y5510D, KMT2D R2635*, KMT2D R3321*, KMT2D R3707*, KMT2D R5027*, KMT2D E5008*, KMT2D M999Yfs*69, KMT2D K1885Qfs*18, KMT2D H5059R, KMT2D H5059Y, KMT2D R5340L, KMT2D R5471K, KMT2D R5471S, KMT2D R5471W, KMT2D Y5510C, KMT2D M999*, KMT2D Q4103_Q4104delinsH*, KMT2D C1403*, KMT2D C2042*, KMT2D C69*, KMT2D E1072*, KMT2D E1074*, KMT2D E1171*, KMT2D E156*, KMT2D E1588*, KMT2D E1663*, KMT2D E1957*, KMT2D E2476*, KMT2D E3008*, KMT2D E3046*, KMT2D E3244*, KMT2D E4316*, KMT2D E4409*, KMT2D E4481*, KMT2D E455*, KMT2D E4887*, KMT2D E4935*, KMT2D E4943*, KMT2D E605*, KMT2D E730*, KMT2D E830*, KMT2D E839*, KMT2D E86*, KMT2D G1823*, KMT2D G1995*, KMT2D I4440*, KMT2D K1760*, KMT2D K2096*, KMT2D K2755*, KMT2D K287*, KMT2D K2985*, KMT2D K4527*, KMT2D K4768*, KMT2D L2321*, KMT2D L289*, KMT2D L434*, KMT2D N2025*, KMT2D N4861*, KMT2D P498*, KMT2D Q1041*, KMT2D Q117*, KMT2D Q1185*, KMT2D Q1402*, KMT2D Q1703*, KMT2D Q1717*, KMT2D Q1755*, KMT2D Q1893*, KMT2D Q1922*, KMT2D Q2004*, KMT2D Q2166*, KMT2D Q2208*, KMT2D Q2341*, KMT2D Q2473*, KMT2D Q2682*, KMT2D Q2693*, KMT2D Q2796*, KMT2D Q2876*, KMT2D Q3274*, KMT2D Q3277*, KMT2D Q3279*, KMT2D Q3312*, KMT2D Q3322*, KMT2D Q3340*, KMT2D Q3341*, KMT2D Q3364*, KMT2D Q3400*, KMT2D Q3453*, KMT2D Q3460*, KMT2D Q3499*, KMT2D Q3518*, KMT2D Q3524*, KMT2D Q3604*, KMT2D Q3605*, KMT2D Q3609*, KMT2D Q3667*, KMT2D Q3683*, KMT2D Q3717*, KMT2D Q3735*, KMT2D Q3755*, KMT2D Q3756*, KMT2D Q3759*, KMT2D Q3764*, KMT2D Q3774*, KMT2D Q3799*, KMT2D Q3821*, KMT2D Q3839*, KMT2D Q3842*, KMT2D Q3860*, KMT2D Q3878*, KMT2D Q3892*, KMT2D Q3898*, KMT2D Q3901*, KMT2D Q3904*, KMT2D Q3910*, KMT2D Q3911*, KMT2D Q3915*, KMT2D Q3916*, KMT2D Q3919*, KMT2D Q3924*, KMT2D Q3934*, KMT2D Q3936*, KMT2D Q3938*, KMT2D Q3943*, KMT2D Q3949*, KMT2D Q3950*, KMT2D Q3951*, KMT2D Q3956*, KMT2D Q3961*, KMT2D Q3964*, KMT2D Q3968*, KMT2D Q3988*, KMT2D Q3990*, KMT2D Q3991*, KMT2D Q3993*, KMT2D Q4007*, KMT2D Q4090*, KMT2D Q4101*, KMT2D Q4102*, KMT2D Q4157*, KMT2D Q4200*, KMT2D Q4221*, KMT2D Q4223*, KMT2D Q4230*, KMT2D Q4233*, KMT2D Q4239*, KMT2D Q4249*, KMT2D Q4270*, KMT2D Q4315*, KMT2D Q4322*, KMT2D Q4329*, KMT2D Q4401*, KMT2D Q4405*, KMT2D Q4503*, KMT2D Q4554*, KMT2D Q4687*, KMT2D Q4859*, KMT2D Q4905*, KMT2D Q4997*, KMT2D R1252*, KMT2D R1324*, KMT2D R1615*, KMT2D R1702*, KMT2D R1757*, KMT2D R1903*, KMT2D R2099*, KMT2D R2410*, KMT2D R2471*, KMT2D R2645*, KMT2D R2685*, KMT2D R2687*, KMT2D R2734*, KMT2D R2771*, KMT2D R2801*, KMT2D R2830*, KMT2D R2915*, KMT2D R3982*, KMT2D R4198*, KMT2D R4282*, KMT2D R4319*, KMT2D R4484*, KMT2D R4536*, KMT2D R4904*, KMT2D R4960*, KMT2D R5021*, KMT2D S1180*, KMT2D S1263*, KMT2D S146*, KMT2D S1632*, KMT2D S2251*, KMT2D S2590*, KMT2D S2839*, KMT2D S2927*, KMT2D S3614*, KMT2D S3713*, KMT2D S4010*, KMT2D S4321*, KMT2D S4414*, KMT2D S4456*, KMT2D S4669*, KMT2D S4948*, KMT2D S4958*, KMT2D S510*, KMT2D S849*, KMT2D S940*, KMT2D W141*, KMT2D W2038*, KMT2D W2818*, KMT2D W315*, KMT2D W3513*, KMT2D W4730*, KMT2D W4856*, KMT2D W4982*, KMT2D W4987*, KMT2D W91*, KMT2D Y1559*, KMT2D Y1944*, KMT2D Y2060*, KMT2D Y4606*, KMT2D Y4896*, KMT2D A1109Gfs*2, KMT2D A1390Gfs*42, KMT2D A1390Qfs*27, KMT2D A1624Qfs*98, KMT2D A180Dfs*40, KMT2D A2058Pfs*36, KMT2D A2058Sfs*10, KMT2D A2101Tfs*55, KMT2D A2119Lfs*25, KMT2D A2119Rfs*36, KMT2D A2205Gfs*38, KMT2D A2205Nfs*38, KMT2D A2294Gfs*5, KMT2D A2335Gfs*42, KMT2D A2496Sfs*10, KMT2D A254Pfs*7, KMT2D A2826Tfs*29, KMT2D A2855Gfs*55, KMT2D A28Cfs*3, KMT2D A3103Lfs*16, KMT2D A3552Cfs*4, KMT2D A3552Sfs*4, KMT2D A3593Qfs*65, KMT2D A3808Lfs*22, KMT2D A4014Sfs*23, KMT2D A422Qfs*13, KMT2D A4594Pfs*23, KMT2D A4599Hfs*4, KMT2D A4824Pfs*34, KMT2D A4835Sfs*2, KMT2D A4908Pfs*87, KMT2D C1408Vfs*9, KMT2D C1489Vfs*17, KMT2D C158Wfs*60, KMT2D C175Wfs*41, KMT2D C197Afs*11, KMT2D C2395Tfs*29, KMT2D C279Wfs*7, KMT2D C346Sfs*17, KMT2D C69Lfs*61, KMT2D D1121Tfs*43, KMT2D D1842Efs*10, KMT2D D1876Gfs*38, KMT2D D2647Tfs*44, KMT2D D3005Gfs*2, KMT2D D383Tfs*19, KMT2D D5005Mfs*46, KMT2D D57Tfs*73, KMT2D D704Sfs*26, KMT2D E1287Gfs*38, KMT2D E1571Sfs*5, KMT2D E1661Gfs*5, KMT2D E1661Sfs*61, KMT2D E2081Dfs*22, KMT2D E2081Gfs*16, KMT2D E2225Gfs*18, KMT2D E2339Gfs*36, KMT2D E237Sfs*24, KMT2D E2476Kfs*9, KMT2D E2676Afs*47, KMT2D E2844Afs*4, KMT2D E3004Rfs*3, KMT2D E3181Rfs*16, KMT2D E4056Sfs*10, KMT2D E4061Dfs*5, KMT2D E4245Dfs*84, KMT2D E446Sfs*484, KMT2D E455Nfs*475, KMT2D E4717Gfs*64, KMT2D E490Nfs*439, KMT2D E4957Nfs*38, KMT2D E524Kfs*406, KMT2D E722Sfs*208, KMT2D E958Rfs*11, KMT2D F2142Gfs*7, KMT2D F2494Vfs*12, KMT2D F3699Lfs*14, KMT2D G1235Vfs*95, KMT2D G1467Afs*39, KMT2D G1811Rfs*15, KMT2D G202Afs*7, KMT2D G2114Afs*30, KMT2D G2224Ifs*17, KMT2D G2262Wfs*37, KMT2D G2525Dfs*131, KMT2D G2668Vfs*4, KMT2D G3316Vfs*14, KMT2D G3366Wfs*25, KMT2D G3465Dfs*37, KMT2D G3819Afs*11, KMT2D G3819Lfs*7, KMT2D G3844Vfs*37, KMT2D G398Vfs*4, KMT2D G4023Sfs*18, KMT2D G4112Vfs*8, KMT2D G4299Dfs*85, KMT2D G4459Tfs*20, KMT2D G921Afs*40, KMT2D H3824Qfs*187, KMT2D H4132Pfs*10, KMT2D H4132Pfs*36, KMT2D H4460Ifs*59, KMT2D H4460Pfs*60, KMT2D H4685Qfs*4, KMT2D I1509Vfs*6, KMT2D I182Hfs*38, KMT2D I182Lfs*25, KMT2D I3420Nfs*3, KMT2D I4440Mfs*79, KMT2D I4705Ffs*4, KMT2D K1301Nfs*29, KMT2D K1466Qfs*25, KMT2D K1665Nfs*57, KMT2D K1712Rfs*22, KMT2D K1760Afs*26, KMT2D K2089Rfs*5, KMT2D K2548Nfs*35, KMT2D K2953Nfs*51, KMT2D K2985Sfs*19, KMT2D K3140Rfs*2, KMT2D K3235Dfs*15, KMT2D K3258Rfs*72, KMT2D K3565Sfs*93, KMT2D K417Nfs*3, KMT2D K4432Rfs*9, KMT2D K4613Ifs*6, KMT2D L1264Afs*4, KMT2D L1366Sfs*9, KMT2D L1461Tfs*30, KMT2D L2104Pfs*40, KMT2D L2319Pfs*7, KMT2D L2331Pfs*46, KMT2D L2331Rfs*8, KMT2D L238Cfs*23, KMT2D L256Rfs*5, KMT2D L3432Ffs*36, KMT2D L345Vfs*56, KMT2D L3542Vfs*13, KMT2D L3564Afs*27, KMT2D L3564Efs*28, KMT2D L3641Afs*34, KMT2D L3657Qfs*89, KMT2D L3880Dfs*131, KMT2D L4253Pfs*81, KMT2D L4302Pfs*32, KMT2D L434Pfs*12, KMT2D L434Qfs*496, KMT2D L4449Pfs*70, KMT2D L449Vfs*5, KMT2D L4539Rfs*14, KMT2D L4551Cfs*2, KMT2D L4674Rfs*120, KMT2D L4901Wfs*94, KMT2D L4941Ffs*3, KMT2D L4992Rfs*3, KMT2D L4993Cfs*2, KMT2D L5020Tfs*2, KMT2D L545Rfs*385, KMT2D L656Rfs*274, KMT2D L725Vfs*5, KMT2D L860Rfs*70, KMT2D L860Vfs*5, KMT2D M1098Wfs*21, KMT2D M1379Vfs*52, KMT2D M1605Hfs*26, KMT2D M2211Nfs*32, KMT2D M2669Pfs*7, KMT2D M2784Gfs*60, KMT2D M3295Lfs*39, KMT2D M3894Wfs*85, KMT2D M4148Sfs*15, KMT2D N4403Wfs*6, KMT2D P1181Hfs*31, KMT2D P1196Tfs*11, KMT2D P1197Tfs*10, KMT2D P1232Rfs*98, KMT2D P1460Hfs*46, KMT2D P1485Lfs*21, KMT2D P1580Qfs*13, KMT2D P1607Tfs*24, KMT2D P1736Lfs*13, KMT2D P1844Rfs*3, KMT2D P1866Qfs*10, KMT2D P1951Rfs*96, KMT2D P2029Lfs*18, KMT2D P235Afs*6, KMT2D P235Qfs*26, KMT2D P2400Lfs*26, KMT2D P2470Sfs*7, KMT2D P2502Qfs*41, KMT2D P2575Lfs*8, KMT2D P2662Qfs*29, KMT2D P2724Qfs*5, KMT2D P2738Dfs*32, KMT2D P3246Tfs*5, KMT2D P3466Tfs*2, KMT2D P4098Qfs*22, KMT2D P411Tfs*7, KMT2D P4246Lfs*32, KMT2D P4293Qfs*86, KMT2D P444Rfs*485, KMT2D P4454Lfs*65, KMT2D P4630Hfs*10, KMT2D P4739Rfs*42, KMT2D P4750Qfs*47, KMT2D P4909Hfs*86, KMT2D P4918Lfs*77, KMT2D P4945Nfs*13, KMT2D P4976Sfs*31, KMT2D P544Hfs*383, KMT2D P548Hfs*382, KMT2D P583Lfs*347, KMT2D P647Hfs*283, KMT2D P670Sfs*7, KMT2D P763Rfs*167, KMT2D P886Lfs*44, KMT2D P986Tfs*4, KMT2D P99Lfs*31, KMT2D Q1302Tfs*23, KMT2D Q2109Afs*46, KMT2D Q2170Kfs*94, KMT2D Q2237Tfs*28, KMT2D Q2540Sfs*115, KMT2D Q2811Tfs*34, KMT2D Q2815Pfs*30, KMT2D Q2816Tfs*29, KMT2D Q2876Sfs*34, KMT2D Q3265Sfs*67, KMT2D Q3276Afs*25, KMT2D Q3370Rfs*22, KMT2D Q3499Rfs*5, KMT2D Q3546Hfs*112, KMT2D Q3570Sfs*89, KMT2D Q3726Nfs*23, KMT2D Q3796Rfs*34, KMT2D Q3826Cfs*3, KMT2D Q3839Pfs*173, KMT2D Q3865Pfs*144, KMT2D Q3867Afs*145, KMT2D Q3913Hfs*66, KMT2D Q3923Hfs*56, KMT2D Q3924Pfs*88, KMT2D Q3943Hfs*36, KMT2D Q4156Nfs*5, KMT2D Q4183Afs*151, KMT2D Q4202Rfs*15, KMT2D Q4235Gfs*98, KMT2D Q4335Pfs*48, KMT2D Q4364Rfs*20, KMT2D Q4429Sfs*3, KMT2D Q773Pfs*3, KMT2D Q809Pfs*3, KMT2D Q836Pfs*3, KMT2D R1322Lfs*8, KMT2D R1687Tfs*4, KMT2D R1709Hfs*25, KMT2D R2050Ifs*5, KMT2D R2282Gfs*4, KMT2D R2428Gfs*57, KMT2D R2460Vfs*25, KMT2D R2771Dfs*16, KMT2D R3110Sfs*4, KMT2D R4288Lfs*94, KMT2D R4319Tfs*14, KMT2D R4433Kfs*54, KMT2D R4515Kfs*60, KMT2D R4666Gfs*23, KMT2D R466Tfs*7, KMT2D R4975Vfs*20, KMT2D R4991Lfs*16, KMT2D R755Pfs*3, KMT2D R845Gfs*85, KMT2D S1007Pfs*60, KMT2D S102Afs*28, KMT2D S102Efs*6, KMT2D S1037Pfs*30, KMT2D S1107Afs*12, KMT2D S1217Kfs*33, KMT2D S1722Rfs*9, KMT2D S2269Pfs*15, KMT2D S2409Lfs*25, KMT2D S2431Lfs*53, KMT2D S2765Pfs*22, KMT2D S2969Vfs*4, KMT2D S3075Ffs*3, KMT2D S3199Afs*3, KMT2D S3202Efs*13, KMT2D S3239Yfs*3, KMT2D S370Tfs*43, KMT2D S4124Hfs*14, KMT2D S4393Kfs*17, KMT2D S4393Pfs*16, KMT2D S4507Afs*12, KMT2D S4633Ifs*14, KMT2D S4907Lfs*84, KMT2D S588Tfs*16, KMT2D S609Pfs*321, KMT2D T1198Lfs*14, KMT2D T199Vfs*6, KMT2D T2191Hfs*11, KMT2D T2323Dfs*3, KMT2D T2524Rfs*19, KMT2D T2827Ifs*14, KMT2D T2827Sfs*19, KMT2D T2949Nfs*24, KMT2D T382Lfs*20, KMT2D T4271Afs*6, KMT2D T4339Pfs*45, KMT2D T4343Rfs*42, KMT2D T4629Hfs*18, KMT2D T4629Pfs*11, KMT2D T4787Sfs*29, KMT2D T4890Sfs*104, KMT2D T5018Hfs*6, KMT2D T698Hfs*6, KMT2D V1064Sfs*55, KMT2D V1078Sfs*5, KMT2D V1381Gfs*50, KMT2D V1564Wfs*12, KMT2D V1851Rfs*9, KMT2D V2551Sfs*32, KMT2D V3073Efs*46, KMT2D V3089Gfs*9, KMT2D V3787Gfs*225, KMT2D V3809Cfs*21, KMT2D V4139Cfs*29, KMT2D V4139Ffs*28, KMT2D V4691Gfs*6, KMT2D W1591Afs*11, KMT2D W4982Gfs*13, KMT2D Y2060Tfs*34, KMT2D Y2199Ffs*65, KMT2D Y2199Ifs*65, KMT2D Y2199Lfs*3, KMT2D Y251Lfs*22, KMT2D Y4758Lfs*24, KMT2D Q56*
  KMT2D M999Yfs*69: with Replacement of residues 999 to 1066 by YDPSPISRLPSGAGFSHPDGAPSSSVFATPSAFPGSPKLPSFPVLSSCPTTVRSLPVESHREGSGGLR
  KMT2D K1885Qfs*18: with Replacement of residues 1885 to 1901 by QDGIQGPAAALQGCSGL
  KMT2D Q4103_Q4104delinsH*: with Replacement of residues 4103 to 4104 by H
  KMT2D A1109Gfs*2: with Replacement of residues 1109 to 1109 by G
  KMT2D A1390Gfs*42: with Replacement of residues 1390 to 1430 by GRGPPPCLFAVLSVLSPLLCQQQDHQGDAAQGLALCGVYCV
  KMT2D A1390Qfs*27: with Replacement of residues 1390 to 1415 by QRATSLPVRSALSAITLTVSTARSPR
  KMT2D A1624Qfs*98: with Replacement of residues 1624 to 1720 by QDWRVLSPQMPLALMTRRMGTWTPMSCSRVKVVWSTWSAKLNWRAPSALMWSLAKRRPRKAKNASVNHIGLALVVSWCDSGNPTHARKRGLLHRRRC
  KMT2D A180Dfs*40: with Replacement of residues 180 to 218 by DLHPLPLTWMSTALPLPLRDCQRFLPIHENTAAAMPRAQ
  KMT2D A2058Pfs*36: with Replacement of residues 2058 to 2092 by PPTCKRPKITGQLTASTRCRSRLRARSTSRPRWAT
  KMT2D A2058Sfs*10: with Replacement of residues 2058 to 2066 by SPLPAKGQR
  KMT2D A2101Tfs*55: with Replacement of residues 2101 to 2154 by TGPTSPHSPAARGTGQPAPRCCPHHFHWQPHYPRRLVYLCGRVPEAAGGLGAWP
  KMT2D A2119Lfs*25: with Replacement of residues 2119 to 2142 by LLPPPFSLAAPLPPPACLPLRTGS
  KMT2D A2119Rfs*36: with Replacement of residues 2119 to 2153 by RCCPHHFHWQPHYPRRLVYLCGRVPEAAGGLGAWP
  KMT2D A2205Gfs*38: with Replacement of residues 2205 to 2241 by GPCAAPDAGRLISSWGWPARGIPHYPTWHPQTPALHT
  KMT2D A2205Nfs*38: with Replacement of residues 2205 to 2241 by NPCAAPDAGRLISSWGWPARGIPHYPTWHPQTPALHT
  KMT2D A2294Gfs*5: with Replacement of residues 2294 to 2297 by GILS
  KMT2D A2335Gfs*42: with Replacement of residues 2335 to 2375 by GISGRAPEPGLGPKAPGATPCPGFGTFSSKSPRHLSPWLLH
  KMT2D A2496Sfs*10: with Replacement of residues 2496 to 2504 by SSPARGASR
  KMT2D A254Pfs*7: with Replacement of residues 254 to 259 by PAWTLL
  KMT2D A2826Tfs*29: with Replacement of residues 2826 to 2853 by TTVAATTGNSSNLHAICHVSSLSINSWT
  KMT2D A2855Gfs*55: with Replacement of residues 2855 to 2908 by GEFPPVCQALVSQCLVQLVLPSSLSCGTMYRKDWDLGALRFLVRAHLRDPVFTL
  KMT2D A28Cfs*3: with Replacement of residues 28 to 29 by CH
  KMT2D A3103Lfs*16: with Replacement of residues 3103 to 3117 by LLMPLNPAWHLCSLR
  KMT2D A3552Cfs*4: with Replacement of residues 3552 to 3554 by CWP
  KMT2D A3552Sfs*4: with Replacement of residues 3552 to 3554 by SWP
  KMT2D A3593Qfs*65: with Replacement of residues 3593 to 3656 by QNIGTSSSNNSSSSSNNSNSTQLCWLSALPRVPGCSPSSLVSCSLAMGCSHHRGLRVGKPEVFA
  KMT2D A3808Lfs*22: with Replacement of residues 3808 to 3828 by LCCSSSTLELWAPRALTDRCL
  KMT2D A4014Sfs*23: with Replacement of residues 4014 to 4035 by SNPPPDGQGTKHRRPSRFFRGH
  KMT2D A422Qfs*13: with Replacement of residues 422 to 433 by QGSNLSPSWRPP
  KMT2D A4594Pfs*23: with Replacement of residues 4594 to 4615 by PLEVGRCPLALTTIPSCLPRIT
  KMT2D A4599Hfs*4: with Replacement of residues 4599 to 4601 by HWP
  KMT2D A4824Pfs*34: with Replacement of residues 4824 to 4856 by PGQALSQRRGKLRVLVGRKRVWKARAQTLALIG
  KMT2D A4835Sfs*2: with Replacement of residues 4835 to 4835 by S
  KMT2D A4908Pfs*87: with Replacement of residues 4908 to 4993 by PHLLKNPPRPLPPWHLLLPVPLLSPWLNFPPNPWLSHPSPHLCHWPHPLNQPDPSPVPGPLKKVKIPVLLASRNGKECAGSGFGCC
  KMT2D C1408Vfs*9: with Replacement of residues 1408 to 1415 by VSTARSPR
  KMT2D C1489Vfs*17: with Replacement of residues 1489 to 1504 by VNGRIVTHTVGPVPAW
  KMT2D C158Wfs*60: with Replacement of residues 158 to 216 by WCGQGHLLRDLTALLPLHQARCLHPLPLWMSTALPLPLRDCQRFLPIHENTAAAMPRAQ
  KMT2D C175Wfs*41: with Replacement of residues 175 to 214 by WCLHPLPLTWMSTALPLPLRDCQRFLPIHENTAAAMPRAQ
  KMT2D C197Afs*11: with Replacement of residues 197 to 206 by ARLPAVPSYP
  KMT2D C2395Tfs*29: with Replacement of residues 2395 to 2422 by TRPFLPSACQSSVPVQLPVSTDTPASVC
  KMT2D C279Wfs*7: with Replacement of residues 279 to 284 by WQETWE
  KMT2D C346Sfs*17: with Replacement of residues 346 to 361 by SPLSQSPGRSDYPLRC
  KMT2D C69Lfs*61: with Replacement of residues 69 to 128 by LTAGSPVYTGSGSYGALSCHLIGPGVQWCPLGGAQGPMRQCCPVRTYHRLVSLRALHLPT
  KMT2D D1121Tfs*43: with Replacement of residues 1121 to 1162 by TQPLWMGLMLRVHSQSLDRPLAVWLVNLKAPLCSWTPRSWPL
  KMT2D D1842Efs*10: with Replacement of residues 1842 to 1850 by EHQDLRMGA
  KMT2D D1876Gfs*38: with Replacement of residues 1876 to 1912 by GFPQKNCPRWNPRTCSSSSRMFWALNENSIWVVEPLA
  KMT2D D2647Tfs*44: with Replacement of residues 2647 to 2689 by TQGLEWVALWRQLNSQVPRTQACPALAKQSWRSNGSASDYESC
  KMT2D D3005Gfs*2: with Replacement of residues 3005 to 3005 by G
  KMT2D D383Tfs*19: with Replacement of residues 383 to 400 by TSPMLCTLHAKGSQRVGT
  KMT2D D5005Mfs*46: with Replacement of residues 5005 to 5049 by MSGKWQSLWSSLAQPCDLTRYRETCVAAVSVMRRVTGPLMGLPVC
  KMT2D D57Tfs*73: with Replacement of residues 57 to 128 by TAVGVRCGVVLSVTAGSPVYTGSGSYGALSCHLIGPGVQWCPLGGAQGPMRQCCPVRTYHRLVSLRALHLPT
  KMT2D D704Sfs*26: with Replacement of residues 704 to 728 by STCFPTTGGLAHVPAAGGVTPVATT
  KMT2D E1287Gfs*38: with Replacement of residues 1287 to 1323 by GEGAAAQLPSPFPHQTGSQQQFPRKTPASWRSPWRTW
  KMT2D E1571Sfs*5: with Replacement of residues 1571 to 1574 by SWCP
  KMT2D E1661Gfs*5: with Replacement of residues 1661 to 1664 by GVRN
  KMT2D E1661Sfs*61: with Replacement of residues 1661 to 1720 by SAKLNWRAPSALMWSLAKRRPRKAKNASVNHIGLALVVSWCDSGNPTHARKRGLLHRRRC
  KMT2D E2081Dfs*22: with Replacement of residues 2081 to 2101 by DQQAGLPLLRARSTSRPRWAT
  KMT2D E2081Gfs*16: with Replacement of residues 2081 to 2095 by GEPDQQADQGGRHSP
  KMT2D E2225Gfs*18: with Replacement of residues 2225 to 2241 by GIPHYPTWHPQTPALHT
  KMT2D E2339Gfs*36: with Replacement of residues 2339 to 2373 by GPRSHPLPRLWHLLLQVTQTSFALAPTLTHMLSPH
  KMT2D E237Sfs*24: with Replacement of residues 237 to 259 by SCVTCSSVPAVGITITGPAWTLL
  KMT2D E2476Kfs*9: with Replacement of residues 2476 to 2483 by KLPLRLGL
  KMT2D E2676Afs*47: with Replacement of residues 2676 to 2721 by AGEATAAPATTRAADSAADPAQHPAAGEGNSCSSCRSSGASRQLGC
  KMT2D E2844Afs*4: with Replacement of residues 2844 to 2846 by AKP
  KMT2D E3004Rfs*3: with Replacement of residues 3004 to 3005 by RG
  KMT2D E3181Rfs*16: with Replacement of residues 3181 to 3195 by RRPPLGPREDHQLTC
  KMT2D E4056Sfs*10: with Replacement of residues 4056 to 4064 by SQWPLNQER
  KMT2D E4061Dfs*5: with Replacement of residues 4061 to 4064 by DQER
  KMT2D E4245Dfs*84: with Replacement of residues 4245 to 4327 by DLSPPGPPGLPTSTWGLPWTTDRPPPGARGRASTSGPTPAPCPTRSLIYRTSPWPCPSHTSTIQPSRAKETFTITFPQLPASH
  KMT2D E446Sfs*484: with Replacement of residues 446 to 928 by SHPCPHHLRNHPRPHHLRHHACHHHLRNCPHPHFLRHCTCPGRWRNRPSLRRLRSLLCLPHLNHHLFLHWRSRPCLHRKSHPHLLHLRRLYPHHLKHRPCPHHLKNLLCPRHLRNCPLPRHLKHLACLHHLRSHPCPLHLKSHPCLHHRRHLVCSHHLKSLLCPLHLRSLPFPHHLRHHACPHHLRTRLCPHHLKNHLCPPHLRYRAYPPCLWCHACLHRLRNLPCPHRLRSLPRPLHLRLHASPHHLRTPPHPHHLRTHLLPHHRRTRSCPCRWRSHPCCHYLRSRNSAPGPRGRTCHPGLRSRTCPPGLRSHTYLRRLRSHTCPPSLRSHAYALCLRSHTCPPRLRDHICPLSLRNCTCPPRLRSRTCLLCLRSHACPPNLRNHTCPPSLRSHACPPGLRNRICPLSLRSHPCPLGLKSPLRSQANALHLRSCPCSLPLGNHPYLPCLESQPCLSLGNHLCPLCPRSCRCPHLGSHPCRLS
  KMT2D E455Nfs*475: with Replacement of residues 455 to 928 by NHPRPHHLRHHACHHHLRNCPHPHFLRHCTCPGRWRNRPSLRRLRSLLCLPHLNHHLFLHWRSRPCLHRKSHPHLLHLRRLYPHHLKHRPCPHHLKNLLCPRHLRNCPLPRHLKHLACLHHLRSHPCPLHLKSHPCLHHRRHLVCSHHLKSLLCPLHLRSLPFPHHLRHHACPHHLRTRLCPHHLKNHLCPPHLRYRAYPPCLWCHACLHRLRNLPCPHRLRSLPRPLHLRLHASPHHLRTPPHPHHLRTHLLPHHRRTRSCPCRWRSHPCCHYLRSRNSAPGPRGRTCHPGLRSRTCPPGLRSHTYLRRLRSHTCPPSLRSHAYALCLRSHTCPPRLRDHICPLSLRNCTCPPRLRSRTCLLCLRSHACPPNLRNHTCPPSLRSHACPPGLRNRICPLSLRSHPCPLGLKSPLRSQANALHLRSCPCSLPLGNHPYLPCLESQPCLSLGNHLCPLCPRSCRCPHLGSHPCRLS
  KMT2D E4717Gfs*64: with Replacement of residues 4717 to 4779 by GGPSFPSSGLRPVGARGPGPLPCHPPHSSGQHPSLPRYQTLWGPWPGGPWKAACHNLGKGQRK
  KMT2D E490Nfs*439: with Replacement of residues 490 to 927 by NRPSLRRLRSLLCLPHLNHHLFLHWRSRPCLHRKSHPHLLHLRRLYPHHLKHRPCPHHLKNLLCPRHLRNCPLPRHLKHLACLHHLRSHPCPLHLKSHPCLHHRRHLVCSHHLKSLLCPLHLRSLPFPHHLRHHACPHHLRTRLCPHHLKNHLCPPHLRYRAYPPCLWCHACLHRLRNLPCPHRLRSLPRPLHLRLHASPHHLRTPPHPHHLRTHLLPHHRRTRSCPCRWRSHPCCHYLRSRNSAPGPRGRTCHPGLRSRTCPPGLRSHTYLRRLRSHTCPPSLRSHAYALCLRSHTCPPRLRDHICPLSLRNCTCPPRLRSRTCLLCLRSHACPPNLRNHTCPPSLRSHACPPGLRNRICPLSLRSHPCPLGLKSPLRSQANALHLRSCPCSLPLGNHPYLPCLESQPCLSLGNHLCPLCPRSCRCPHLGSHPCRLS
  KMT2D E4957Nfs*38: with Replacement of residues 4957 to 4993 by NQPDPSPVPGPLKKVKIPVLLASRNGKECAGSGFGCC
  KMT2D E524Kfs*406: with Replacement of residues 524 to 928 by KSHPHLLHLRRLYPHHLKHRPCPHHLKNLLCPRHLRNCPLPRHLKHLACLHHLRSHPCPLHLKSHPCLHHRRHLVCSHHLKSLLCPLHLRSLPFPHHLRHHACPHHLRTRLCPHHLKNHLCPPHLRYRAYPPCLWCHACLHRLRNLPCPHRLRSLPRPLHLRLHASPHHLRTPPHPHHLRTHLLPHHRRTRSCPCRWRSHPCCHYLRSRNSAPGPRGRTCHPGLRSRTCPPGLRSHTYLRRLRSHTCPPSLRSHAYALCLRSHTCPPRLRDHICPLSLRNCTCPPRLRSRTCLLCLRSHACPPNLRNHTCPPSLRSHACPPGLRNRICPLSLRSHPCPLGLKSPLRSQANALHLRSCPCSLPLGNHPYLPCLESQPCLSLGNHLCPLCPRSCRCPHLGSHPCRLS
  KMT2D E722Sfs*208: with Replacement of residues 722 to 928 by SHPCCHYLRSRNSAPGPRGRTCHPGLRSRTCPPGLRSHTYLRRLRSHTCPPSLRSHAYALCLRSHTCPPRLRDHICPLSLRNCTCPPRLRSRTCLLCLRSHACPPNLRNHTCPPSLRSHACPPGLRNRICPLSLRSHPCPLGLKSPLRSQANALHLRSCPCSLPLGNHPYLPCLESQPCLSLGNHLCPLCPRSCRCPHLGSHPCRLS
  KMT2D E958Rfs*11: with Replacement of residues 958 to 967 by RVPLWCQRGQ
  KMT2D F2142Gfs*7: with Replacement of residues 2142 to 2147 by GLGAWP
  KMT2D F2494Vfs*12: with Replacement of residues 2494 to 2504 by VPSSPARGASR
  KMT2D F3699Lfs*14: with Replacement of residues 3699 to 3711 by LLPWQPCSSKPRT
  KMT2D G1235Vfs*95: with Replacement of residues 1235 to 1328 by VAPCPWSWGSLRMLVQPEMRAPYGSVLTHCQRLMTHYCAMLGQLSAEAKLRGRRGGGAAPQPVPASNRVAAAVSQEDAGLVEEPMEDVVEDGPG
  KMT2D G1467Afs*39: with Replacement of residues 1467 to 1504 by AAGSASGVCPVCSVGLLPLASTVNGRIVTHTVGPVPAW
  KMT2D G1811Rfs*15: with Replacement of residues 1811 to 1824 by RLRKEGTPHIAERR
  KMT2D G202Afs*7: with Replacement of residues 202 to 207 by AVPSYP
  KMT2D G2114Afs*30: with Replacement of residues 2114 to 2142 by AARPPLLPPPFSLAAPLPPPACLPLRTGS
  KMT2D G2224Ifs*17: with Replacement of residues 2224 to 2239 by IPHYPTWHPQTPALHT
  KMT2D G2262Wfs*37: with Replacement of residues 2262 to 2297 by WGRGRQSFRAPALAPTFWGVPEGPRGEEGRAWGILS
  KMT2D G2525Dfs*131: with Replacement of residues 2525 to 2654 by DGCICGHPLSHAFHFPSGSRGAFPKAPCPSAWSPATPWDQQPFWARPHLGQASKHKLHSSHRELPPIGQPPGAQQRVHRGELWAVPTTPSVGSATTCTRRIPPLPVPWSLTAIRHHLSCRKARRPRDWNG
  KMT2D G2668Vfs*4: with Replacement of residues 2668 to 2670 by VRP
  KMT2D G3316Vfs*14: with Replacement of residues 3316 to 3328 by VLQVPDSQVCPSH
  KMT2D G3366Wfs*25: with Replacement of residues 3366 to 3389 by WYPSRAHSQCYHRSPWAPCHLPCA
  KMT2D G3465Dfs*37: with Replacement of residues 3465 to 3500 by DLAVICRTMWQLGVARSGVLVIPPSLVPTRPLLLRE
  KMT2D G3819Afs*11: with Replacement of residues 3819 to 3828 by APRALTDRCL
  KMT2D G3819Lfs*7: with Replacement of residues 3819 to 3824 by LTDRCL
  KMT2D G3844Vfs*37: with Replacement of residues 3844 to 3879 by VRALWDTGWSQPSSSSSNNSTNSKGPWQGCPIFSRV
  KMT2D G398Vfs*4: with Replacement of residues 398 to 400 by VGT
  KMT2D G4023Sfs*18: with Replacement of residues 4023 to 4039 by SGQGTKHRRPSRFFRGH
  KMT2D G4112Vfs*8: with Replacement of residues 4112 to 4118 by VEEAMGS
  KMT2D G4299Dfs*85: with Replacement of residues 4299 to 4382 by DQSLALSIPHLHHPALKSQRDLHNYLPPAPSFPLRPSSLPPIQGPPNLRGQPWSRLLGGSHLLLPSLQIPCLARVWDLGIPQTT
  KMT2D G4459Tfs*20: with Replacement of residues 4459 to 4477 by TPGKECATQHWAGVRGAAS
  KMT2D G921Afs*40: with Replacement of residues 921 to 959 by ADATRSPSSSTLTHHHSCGPTGPVSFGGVRVPLWCQRGQ
  KMT2D H3824Qfs*187: with Replacement of residues 3824 to 4009 by QTGAYDPVPGAQFPPAGTAGSGPYGTQAGHSPAAAAATTAPTARVHGRAVPSSAESDVTQWAAQTERSAHGLFTAASAAAAAATATATSAAAAAAATTATATSAATASTAATAAAASTTAAATASTAATAATTATATTTAAVSTAAATAADGPFKPESNFTVSSATTAAASGTWPWHASKASSTLF
  KMT2D H4132Pfs*10: with Replacement of residues 4132 to 4140 by PCWLSPLFP
  KMT2D H4132Pfs*36: with Replacement of residues 4132 to 4166 by PPAGSALCFLRGSAWVHDPEPSGPPTAHARAAHAK
  KMT2D H4460Ifs*59: with Replacement of residues 4460 to 4517 by ICSCRSYSGQRMCNSALGGGPRGCELRSTGTLTASWLGWSRNYRVPPATRRMQQQGSL
  KMT2D H4460Pfs*60: with Replacement of residues 4460 to 4518 by PICSCRSYSGQRMCNSALGGGPRGCELRSTGTLTASWLGWSRNYRVPPATRRMQQQGSL
  KMT2D H4685Qfs*4: with Replacement of residues 4685 to 4687 by QSD
  KMT2D I1509Vfs*6: with Replacement of residues 1509 to 1513 by VMLLT
  KMT2D I182Hfs*38: with Replacement of residues 182 to 218 by HPLPLTWMSTALPLPLRDCQRFLPIHENTAAAMPRAQ
  KMT2D I182Lfs*25: with Replacement of residues 182 to 205 by LAAHLDVHGFTTSPARLPAVPSYP
  KMT2D I3420Nfs*3: with Replacement of residues 3420 to 3421 by NH
  KMT2D I4440Mfs*79: with Replacement of residues 4440 to 4517 by MGHQEPATTSCWQALAQKLGICSCRSYSGQRMCNSALGGGPRGCELRSTGTLTASWLGWSRNYRVPPATRRMQQQGSL
  KMT2D I4705Ffs*4: with Replacement of residues 4705 to 4707 by FIP
  KMT2D K1301Nfs*29: with Replacement of residues 1301 to 1328 by NRVAAAVSQEDAGLVEEPMEDVVEDGPG
  KMT2D K1466Qfs*25: with Replacement of residues 1466 to 1489 by QGRLEVQVVCVLYAVWGCFPWLPL
  KMT2D K1665Nfs*57: with Replacement of residues 1665 to 1720 by NWRAPSALMWSLAKRRPRKAKNASVNHIGLALVVSWCDSGNPTHARKRGLLHRRRC
  KMT2D K1712Rfs*22: with Replacement of residues 1712 to 1732 by RACCTGGGVEWGWAARRGDTC
  KMT2D K1760Afs*26: with Replacement of residues 1760 to 1784 by ARRANWRTCSLLTCRKPSLGRSCWT
  KMT2D K2089Rfs*5: with Replacement of residues 2089 to 2092 by RWAT
  KMT2D K2548Nfs*35: with Replacement of residues 2548 to 2581 by NPLSLSLVSRHPMGSTAILGPAPPWASLKAQTTQ
  KMT2D K2953Nfs*51: with Replacement of residues 2953 to 3002 by NILPCQLVWSWSTGPRRALSLAAPILWPWKLGSCPVRIPSWMTILMPTRP
  KMT2D K2985Sfs*19: with Replacement of residues 2985 to 3002 by SCPVRIPSWMTILMPTRP
  KMT2D K3140Rfs*2: with Replacement of residues 3140 to 3140 by R
  KMT2D K3235Dfs*15: with Replacement of residues 3235 to 3248 by DGELTGSQRVTPAH
  KMT2D K3258Rfs*72: with Replacement of residues 3258 to 3328 by RSCRRSSSFQHSCSLPSSSSNSSSSIPYCLHQALPRPCLCHMRALLPVWLGPNSSFPWVLQVPDSQVCPSH
  KMT2D K3565Sfs*93: with Replacement of residues 3565 to 3656 by SWLQSSRARSRNNWIRSGNSRRSTLISWQNIGTSSSNNSSSSSNNSNSTQLCWLSALPRVPGCSPSSLVSCSLAMGCSHHRGLRVGKPEVFA
  KMT2D K417Nfs*3: with Replacement of residues 417 to 418 by NH
  KMT2D K4432Rfs*9: with Replacement of residues 4432 to 4439 by RGRPMGSQ
  KMT2D K4613Ifs*6: with Replacement of residues 4613 to 4617 by IPRIT
  KMT2D L1264Afs*4: with Replacement of residues 1264 to 1266 by ARD
  KMT2D L1366Sfs*9: with Replacement of residues 1366 to 1373 by SPTQTNLS
  KMT2D L1461Tfs*30: with Replacement of residues 1461 to 1489 by TAHRPQGRLEVQVVCVLYAVWGCFPWLPL
  KMT2D L2104Pfs*40: with Replacement of residues 2104 to 2142 by PAFPRSQGHWAARPPLLPPPFSLAAPLPPPACLPLRTGS
  KMT2D L2319Pfs*7: with Replacement of residues 2319 to 2324 by PGVKDT
  KMT2D L2331Pfs*46: with Replacement of residues 2331 to 2375 by PDPSGISGRAPEPGLGPKAPGATPCPGFGTFSSKSPRHLSPWLLH
  KMT2D L2331Rfs*8: with Replacement of residues 2331 to 2337 by RPLGHLR
  KMT2D L238Cfs*23: with Replacement of residues 238 to 259 by CVTCSSVPAVGITITGPAWTLL
  KMT2D L256Rfs*5: with Replacement of residues 256 to 259 by RTLL
  KMT2D L3432Ffs*36: with Replacement of residues 3432 to 3466 by FERHQESDGSGQHWGGTWYEQTASVSASPEALGGT
  KMT2D L345Vfs*56: with Replacement of residues 345 to 399 by VTAVTKPREVRLSAPLLSSIPRCVADFHPQSLAIPPLTSPMLCTLHAKGSQRVGT
  KMT2D L3542Vfs*13: with Replacement of residues 3542 to 3553 by VCQAAHCQKSWP
  KMT2D L3564Afs*27: with Replacement of residues 3564 to 3589 by AQAGYRAAEQDPETTGSGPETAEGAH
  KMT2D L3564Efs*28: with Replacement of residues 3564 to 3590 by EAQAGYRAAEQDPETTGSGPETAEGAH
  KMT2D L3641Afs*34: with Replacement of residues 3641 to 3673 by AAATTGASGWASRRSSPDPWGYGTTWTAWWPLP
  KMT2D L3657Qfs*89: with Replacement of residues 3657 to 3744 by QVWHYLDSLVAPSLIQLWPNSSNSNILVGLDPWLALQGASSLATLLFEASDLIQGFYRKGSCSCSSNVCSWPRNCSSSSSSNSSSSTF
  KMT2D L3880Dfs*131: with Replacement of residues 3880 to 4009 by DVTQWAAQTERSAHGLFTAASAAAAAATATATSAAAAAAATTATATSAATASTAATAAAASTTAAATASTAATAATTATATTTAAVSTAAATAADGPFKPESNFTVSSATTAAASGTWPWHASKASSTLF
  KMT2D L4253Pfs*81: with Replacement of residues 4253 to 4332 by PPGPPGLPTSTWGLPWTTDRPPPGARGRASTSGPTPAPCPTRSLIYRTSPWPCPSHTSTIQPSRAKETFTITFPQLPASH
  KMT2D L4302Pfs*32: with Replacement of residues 4302 to 4332 by PWPCPSHTSTIQPSRAKETFTITFPQLPASH
  KMT2D L434Pfs*12: with Replacement of residues 434 to 444 by PKRGDATAAPT
  KMT2D L434Qfs*496: with Replacement of residues 434 to 928 by QTRRCHCCPHLRSHPCPHHLRNHPRPHHLRHHACHHHLRNCPHPHFLRHCTCPGRWRNRPSLRRLRSLLCLPHLNHHLFLHWRSRPCLHRKSHPHLLHLRRLYPHHLKHRPCPHHLKNLLCPRHLRNCPLPRHLKHLACLHHLRSHPCPLHLKSHPCLHHRRHLVCSHHLKSLLCPLHLRSLPFPHHLRHHACPHHLRTRLCPHHLKNHLCPPHLRYRAYPPCLWCHACLHRLRNLPCPHRLRSLPRPLHLRLHASPHHLRTPPHPHHLRTHLLPHHRRTRSCPCRWRSHPCCHYLRSRNSAPGPRGRTCHPGLRSRTCPPGLRSHTYLRRLRSHTCPPSLRSHAYALCLRSHTCPPRLRDHICPLSLRNCTCPPRLRSRTCLLCLRSHACPPNLRNHTCPPSLRSHACPPGLRNRICPLSLRSHPCPLGLKSPLRSQANALHLRSCPCSLPLGNHPYLPCLESQPCLSLGNHLCPLCPRSCRCPHLGSHPCRLS
  KMT2D L4449Pfs*70: with Replacement of residues 4449 to 4517 by PCWQALAQKLGICSCRSYSGQRMCNSALGGGPRGCELRSTGTLTASWLGWSRNYRVPPATRRMQQQGSL
  KMT2D L449Vfs*5: with Replacement of residues 449 to 452 by VPTT